Type: stimulus
Organism: Homo sapiens

Targets:
1. [this stimulus] up-regulates the activity of AIM2 (indirect). PMID 16037825
2. [this stimulus] up-regulates the activity of AIM2 inflammasome (complex) (indirect). PMID 16037825
3. [this stimulus] up-regulates AP-1/clathrin vescicle (complex) (indirect). PMID 25720354
4. [this stimulus] up-regulates AP-2/clathrin vescicle (complex) (indirect). PMID 25720354
5. [this stimulus] up-regulates AP-3/clathrin vescicle (complex) (indirect). PMID 25720354
6. [this stimulus] up-regulates the activity of MEFV (indirect). PMID 16037825
7. [this stimulus] up-regulates the quantity of MPO-ANCA (complex) (indirect). PMID 15972951
8. [this stimulus] up-regulates the activity of NAIP (indirect). PMID 16037825
9. [this stimulus] up-regulates the activity of NLRC4 inflammasome (complex) (indirect). PMID 16037825
10. [this stimulus] up-regulates the activity of NLRP1 (indirect). PMID 16037825
11. [this stimulus] up-regulates the activity of NLRP1 inflammasome (complex) (indirect). PMID 16037825
12. [this stimulus] up-regulates the activity of NLRP3 inflammasome (complex) (indirect). PMID 16037825
13. [this stimulus] up-regulates the quantity of Pr3-ANCA (complex) (indirect). PMID 15972951
14. [this stimulus] up-regulates SLC11A1 (indirect). PMID 11909746
15. [this stimulus] up-regulates the activity of TLR4 (indirect). PMID 19946286
16. [this stimulus] up-regulates TLRs (protein family) (indirect). PMID 20404851
17. [this stimulus] up-regulates the activity of COLEC11 by binding. PMID 20956340
18. [this stimulus] up-regulates the activity of FCN2 by binding. PMID 11907111
19. [this stimulus] up-regulates the activity of FCN3 by binding. PMID 11907111
20. [this stimulus] up-regulates the activity of ITLN1 by binding. PMID 26148048
21. [this stimulus] up-regulates the activity of MBL2 by binding. PMID 17204478

Regulator: PAMPs
Identifier: SIGNOR-ST11